Acquisition of radioresistance in docetaxel-resistant human lung adenocarcinoma cells is linked with dysregulation of miR-451/c-Myc-survivin/rad-51 signaling
Acquisition of radioresistance in docetaxel-resistant human lung adenocarcinoma cells is linked with dysregulation of miR-451/c-Myc-survivin/rad-51 signaling. Rui Wang, et al. Oncotarget. 2014 Aug;5(15):6113-6129. PMC4171617, F9

Docetaxel-resistant LAD cells acquired radioresistant phenotype where miR-451 was downregulated, resulting in chemo- and radiotherapy cross resistance.

Automatic matches of the figure's words to Homo sapiens gene names (unchecked): DLD, RAD51, MYC
